N6-L-threonylcarbamoyladenosine37-modified tRNA biosynthesis

Organism: Escherichia coli K-12 MG1655
Source: EcoCyc 27.1

Reaction steps:
1. L-threonine + hydrogen carbonate + ATP <=> L-threonylcarbamoyladenylate + diphosphate + H2O (EC 2.7.7.87; RXN-14569)
   enzyme: L-threonylcarbamoyladenylate synthase, encoded by tsaC (b3282); activated by hydrogen carbonate; Km dATP 913 µM, DL-β-hydroxynorvaline 4530 µM, L-serine 7650 µM, L-threonine 3660 µM, ATP 831 µM, L-threonylcarbamoyladenylate 0.68 µM, ATP 93 µM; kcat dATP 0.00966667 /s, DL-β-hydroxynorvaline 0.00986667 /s, L-serine 0.01385 /s, L-threonine 0.01355 /s, ATP 0.00883333 /s, L-threonylcarbamoyladenylate 20 /s, ATP 0.1 /s; evidence: experimental, PMID 23072323, 32385138
2. L-threonylcarbamoyladenylate + an adenine37 in tRNA => an N6-L-threonylcarbamoyladenine37 in tRNA + AMP + H+ (EC 2.3.1.234; RXN-14570)
   enzyme: N6-L-threonylcarbamoyladenine synthase, encoded by tsaB (b1807) + tsaD (b3064) + tsaE (b4168); evidence: experimental, PMID 25578970, 32385138. Note: The enzyme can utilize a hydroxynorvalinylcarbamoyl-adenylate intermediate provided by TnaC for tRNA modification at somewhat lower efficiency than the threonylcarbamoyl-adenylate [PMID 32385138].

Genes (4): tsaC, tsaB, tsaD, tsaE

Identifier: PWY0-1587
Pathway class: Nucleic Acid Processing
Linked pathways: L-threonine -> L-threonine biosynthesis
Evidence: experimental
References: PMID 22378793, 25038083, 23242255

Summary:
tRNAs undergo a large number of posttranscriptional modifications. One of the few universally conserved of these is the N6-threonylcarbamoyladenosine (t6A) modification at position 37 of ANN-decoding tRNAs [PMID 22905870]. The t6A37 modification contributes to translational fidelity and plays a critical role in restricting initiation codons to AUG and in limiting frameshifting at tandem ANN codons [PMID 21285948]. The t6A modification is essential in E. coli and many, but not all other bacteria [PMID 26337258].

The first intermediate in the pathway, threonylcarbamoyl-AMP, is synthesized by L-threonylcarbamoyladenylate synthase [PMID 23072323]. Attachment of the threonylcarbamoyl moiety to the A37 nucleotide of tRNAs is catalyzed by a heteromultimeric enzyme, N6-L-threonylcarbamoyladenine synthase [PMID 25578970].

Review: [PMID 25629598]
